Bromhexine
Homo sapiens, Comparative Toxicogenomics Database, MeSH D001964

Bromhexine results in decreased activity of protein:
- KCNH2 (PMID 28551711)

Interactions in context:
- Bromhexine inhibits the reaction [SLC22A2 protein results in increased uptake of 4-(4-dimethylaminostyryl)-1-methylpyridinium] (PMID 21599003)
